A drug

## Properties
* Formula: C21H21ClN4OS
* Exact mass: 412.1125
* Mol weight: 412.94

## Efficacy
* Antipsychotic, Neuroleptic

## Targets
* DRD2
* HTR2A

## Pathways of the targets
* Neuroactive ligand-receptor interaction (hsa04080)
* Serotonergic synapse (hsa04726)
* Dopaminergic synapse (hsa04728)

## Class
* Neuropsychiatric agent
* DG01478  Dopamine antagonist
* DG01474  Dopamine D2-receptor antagonist

Name of this drug: Ziprasidone (INN)
KEGG drug D08687
Also called: Zipradon (TN)

## Classification
* Anatomical Therapeutic Chemical (ATC) classification > N NERVOUS SYSTEM > N05 PSYCHOLEPTICS > N05A ANTIPSYCHOTICS > N05AE Indole derivatives > N05AE04 Ziprasidone
* Drug groups > Neuropsychiatric agent > DG01478  Dopamine antagonist > DG01474  Dopamine D2-receptor antagonist > DG00892  Ziprasidone
* Target-based classification of drugs > G Protein-coupled receptors > Rhodopsin family > Dopamine > DRD2
* Target-based classification of drugs > G Protein-coupled receptors > Rhodopsin family > Serotonin > HTR2A

## Comment
* Same as: C07568
* ATC code: N05AE04
* Chemical structure group: DG00892
* Product (DG00892): D01939<US> D02100<US>

## Cross-references
* CAS: 146939-27-7
* PubChem: 96025370
* ChEBI: 10119
* LigandBox: D08687
* J-GLOBAL: J553.147K
